Reaction: 6'''-deamino-6'''-hydroxyparomomycin-II:oxygen 6'''-oxidoreductase
KEGG reaction R11284

Equation:
6'''-Deamino-6'''-hydroxyparomomycin II + Oxygen <=> 6'''-Deamino-6'''-oxoparomomycin II + Hydrogen peroxide

Compounds:
- Oxygen (C00007, O2)
- Hydrogen peroxide (C00027, H2O2)
- 6'''-Deamino-6'''-hydroxyparomomycin II (C21262, C23H44N4O15)
- 6'''-Deamino-6'''-oxoparomomycin II (C21263, C23H42N4O15)

Substrate-product pairs:
- 6'''-Deamino-6'''-hydroxyparomomycin II / 6'''-Deamino-6'''-oxoparomomycin II (RC00450)

Pathways:
- Neomycin, kanamycin and gentamicin biosynthesis (map00524)
- Biosynthesis of secondary metabolites (map01110)

Enzymes:
- (EC 1.1.3.-)

Orthologs:
- 6'''-hydroxyparomomycin oxidase (livQ, parQ, K20584)
